Drug: Dextromethorphan hydrobromide and bupropion hydrochloride
KEGG drug D12493
Also called: Auvelity (TN)

[Properties]
- Component: Dextromethorphan hydrobromide, Bupropion hydrochloride

[Efficacy]
- Antidepressant

[Diseases]
- Major depressive disorder

[Metabolism]
- Enzyme: CYP2D6

[Class]
- Metabolizing enzyme substrate
- DG01644  CYP2D6 substrate

[Classification]
- Anatomical Therapeutic Chemical (ATC) classification > N NERVOUS SYSTEM > N06 PSYCHOANALEPTICS > N06A ANTIDEPRESSANTS > N06AX Other antidepressants > N06AX62 Bupropion and dextromethorphan
- Anatomical Therapeutic Chemical (ATC) classification > N NERVOUS SYSTEM > N07 OTHER NERVOUS SYSTEM DRUGS > N07X OTHER NERVOUS SYSTEM DRUGS > N07XX Other nervous system drugs > N07XX59 Dextromethorphan, combinations
- USP drug classification > Antidepressants > Antidepressants, Other > Dextromethorphan Hydrobromide/ Bupropion Hydrochloride
- Drug groups > Metabolizing enzyme substrate > DG01644  CYP2D6 substrate
- Drug metabolizing enzymes and transporters [br08309.html] > Drug metabolizing enzymes
- Pharmacogenomic biomarkers [br08341.html] > Polymorphisms and mutations affecting drug response

[Comment]
- Dextromethorphan is primarily metabolized by CYP2D6.
- ATC code: N06AX62 N07XX59
- Product: D12493<US>

[Cross-references]
- PubChem: 497620906
